Category: Obesity
Organism: Homo sapiens
Source: DisGeNet, disease

Members (170):
1. ACACB, ACADM, ACHE, ACLY, ACP5, ACSL1, ADCY3, ADH1B, ADIPOQ, ADRB1, ADRB2, ADRB3, AFF4, AGRP, AHR, AKAP1, AKR1C3, AKT1, ALDH1L1, ALDH6A1, ANGPTL4, APCDD1, APOE, AQP7, ATPAF1, BCHE, CA3, CARTPT, CASP1, CEBPA, CES1, CIDEA, CNR1, COX7C, CPB2, CPE, CRP, CS, CTF1, CTSS, CYB5A, CYCS, CYP1B1, CYP26B1, CYP2E1, DCXR, DDIT3, DPYD, ECHS1, EFNB1
2. ENPP1, ENTPD6, EP300, ESR1, ETFDH, F2, FAAH, FASN, FGF21, FOXO3, FTL, FTO, GAS7, GCG, GFPT1, GH1, GHRL, GLUL, GNAS, GNB3, GNPDA2, GPX1, GPX3, HADH, HK2, HMGB2, HMOX1, HOXB5, HSD11B1, HSPA5, HTR2A, HTR2C, ICAM1, IDO1, IGF2, IGFBP2, IL6, INPP5E, INS, IRS1, KCNMA1, KCTD15, LACTB, LBP, LDLR, LEP, LEPR, LPL, MC4R, ME1
3. MMP9, MMUT, MTCH2, NAMPT, NEGR1, NEIL1, NHLH2, NPC1, NPY1R, NPY5R, NQO1, NR0B2, NR1I2, NR1I3, NTRK2, PACS1, PARP1, PCK1, PCSK1, PFKFB3, PLIN1, PMCH, POMC, PPARA, PPARD, PPARG, PPARGC1B, PPM1L, PRKAR2B, PRKCH, PTGS2, PTPN1, PYY, RAB21, RAI1, RAPGEF3, SAT1, SDC3, SERPINE1, SH2B1, SIM1, SIRT1, SIRT3, SLC16A7, SLC22A1, SLC22A2, SLC22A3, SOD1, SOD2, SREBF1
4. STS, SUCLA2, SUCLG2, TBC1D1, TF, TFRC, TMEM18, TNF, TNFRSF1B, TRPV1, UCP1, UCP2, UCP3, UQCRC2, VLDLR, WNT3A, ZBTB7B, ZFHX3, ZFR2, ZNF169